Limonene and pinene degradation in an organism that the file does not name
Subsystem of OptFlux repository model iCyn731, a genome-scale metabolic model of an organism that the file does not name. It holds 2 reactions and 1 gene.
The model file names no subsystems; reactions are grouped by the subsystem or pathway that their identifiers have in BiGG, VMH, KEGG or MetaCyc, so a group may be only a fragment of its pathway.

1. trans-2-Methyl-5-isopropylhexa-2,5-dienoyl-CoA hydro-lyase (rxn04275), EC 4.2.1.17
   H2O + trans-2-Methyl-5-isopropylhexa-2,5-dienoyl-CoA <-> 3-Hydroxy-2,6-dimethyl-5-methylene-heptanoyl-CoA  (cytosol)
   Genes: Cyan7425_3065

2. cis-2-Methyl-5-isopropylhexa-2,5-dienoyl-CoA hydro-lyase (rxn04274), EC 4.2.1.17
   H2O + cis-2-Methyl-5-isopropylhexa-2,5-dienoyl-CoA <-> 3-Hydroxy-2,6-dimethyl-5-methylene-heptanoyl-CoA  (cytosol)
   Genes: Cyan7425_3065